Activation of RTKs and downstream signaling cascades
Redox Regulation of Protein Kinases. Thu H. Truong, et al. Crit Rev Biochem Mol Biol. ;48(4):332-356. PMC4358782, F1

Activation of RTKs and downstream signaling cascades. (a) Growth factors bind to receptor tyrosine kinases (RTKs) to induce receptor dimerization, followed by autophosphorylation of key tyrosine (Tyr) residues (red circles) located within its cytoplasmic domain. In turn, these phosphorylated Tyr residues serve as docking sites for associating proteins to activate a number of downstream signaling cascades. Two such pathways, Ras/ERK and PI3K/AKT, are shown here for simplicity. Ligand-receptor interactions also trigger the assembly and activation of NADPH oxidase (Nox) complexes, followed by subsequent production of H2O2 through spontaneous dismutation or action of superoxide dismutase (SOD). Once formed, endogenous H2O2 may pass through specific aquaporin (AQP) channels and/or diffuse across the membrane to reach the intracellular cytosol. Transient increases in H2O2 lead to the oxidation of localized redox targets. (b) Unlike other RTKs, insulin receptor kinase (IRK) exists as a heterotetrameric receptor composed of two extracellular α subunits and two transmembrane β subunits. Binding of insulin to IRK α subunits induces a conformational change in its quaternary structure to enable ATP binding, receptor autophosphorylation, and production of Nox-derived H2O2. Once activated, IRK recruits members of the insulin receptor substrate (IRS) protein family to initiate glucose metabolism through the PI3K/AKT pathway. Insulin signaling also has mitogenic effects that are mediated through Ras/ERK.
